Relations of Homo sapiens GDP-alpha-D-mannose(2-) in Recon X, through Pathway Commons
The pairs below are inferred automatically from reactions and complexes. Any citations are for those, not for the pair itself.

GDP-alpha-D-mannose(2-) is produced from D-mannose 1-phosphate [PMID 8549746, 9451026, 10025667].
GDP-alpha-D-mannose(2-) is used to produce (alpha-D-mannosyl)2-beta-D-mannosyl-diacetylchitobiosyldiphosphodolichol; (alpha-D-mannosyl)3-beta-D-mannosyldiacetylchitobiosyldiphosphodolichol; (alpha-D-mannosyl)4-beta-D-mannosyldiacetylchitobiosyldiphosphodolichol [PMID 11278778]; D-mannose 1-phosphate [PMID 8549746, 9451026, 10025667]; GDP-4-dehydro-6-deoxy-alpha-D-mannose(2-); alpha-D-mannosyl-beta-D-mannosyldiacetylchitobiosyldiphosphodolichol; beta-D-mannosyldiacetylchitobiosyldiphosphodolichol [PMID 10704531, 14709599, 14973778, 14973782]; dolichyl D-mannosyl phosphate.
GDP-alpha-D-mannose(2-) reacts with (alpha-D-mannosyl)2-beta-D-mannosyl-diacetylchitobiosyldiphosphodolichol; (alpha-D-mannosyl)3-beta-D-mannosyldiacetylchitobiosyldiphosphodolichol; Diphosphate [PMID 8549746, 9451026, 10025667]; N,N'-diacetylchitobiosyldiphosphodolichol; alpha-D-mannosyl-beta-D-mannosyldiacetylchitobiosyldiphosphodolichol; beta-D-mannosyldiacetylchitobiosyldiphosphodolichol [PMID 12684507]; dolichyl phosphate(2-) [PMID 10835346].